Regulon: HrcA regulon
Species: Arthrobacter chlorophenolicus A6
Database: RegPrecise 3
Biological process: Heat shock response
Effector: Heat shock
Regulator family: HrcA
Regulator locus tag: Achl_1973
Regulog: HrcA - Micrococcineae
Regulator type: Transcription factor
Regulation mode: repressor
Size: 7 genes in 4 operons
Method: comparative genomics reconstruction; positions are relative to the first gene's start codon

Regulated operons:
Operon groL2
  Sites: CTTGCACTCTCACCGGGGGAGTGCTAA at -239 (score 6.5); TTAGCACTCTGACGTACCGACTGCTAA at -204 (score 6.3)
  groL2 (Achl_0894): Heat shock protein 60 family chaperone GroEL
Operon groS-groL
  Sites: CTGGCACTCGCCTTGACCGAGTGCTAA at -182 (score 6.8); TTAGCACTCTCCCGAGGAGGGTGCTAA at -136 (score 6.8)
  groS (Achl_2595): Heat shock protein 60 family co-chaperone GroES
  groL (Achl_2594): Heat shock protein 60 family chaperone GroEL
Operon COG2331
  Site: TTAGCACTCAGGCCCTGCGACTGCTAA at -90 (score 6.4)
  COG2331 (Achl_2573): Conserved hypothetical protein
Operon hrcA-dnaJ-rsmE
  Site: TTAGCACTTAGGCATGTCGAGTGCTAA at -110 (score 6.2)
  hrcA (Achl_1973): Heat shock response transcriptional regulator HrcA, HrcA family
  dnaJ (Achl_1972): Chaperone protein DnaJ
  rsmE (Achl_1971): 16S ribosomal RNA methyltransferase
